Left side:
- dopamine [dopaminium(1+)] (inside): CHEBI:59905; formula C8H12NO2, charge 1; SMILES [NH3+]CCc1ccc(O)c(O)c1
- 2 x H(+) [hydron] (outside): CHEBI:15378; formula H, charge 1; SMILES [H+]
Right side:
- dopamine [dopaminium(1+)] (outside): CHEBI:59905; formula C8H12NO2, charge 1; SMILES [NH3+]CCc1ccc(O)c(O)c1
- 2 x H(+) [hydron] (inside): CHEBI:15378; formula H, charge 1; SMILES [H+]
Reaction SMILES (left to right): [NH3+]CCC1=CC=C(O)C(O)=C1.[H+].[H+]>>[NH3+]CCC1=CC=C(O)C(O)=C1.[H+].[H+]
Status: approved, transport across a membrane, chemically balanced.

Enzymes curated in Swiss-Prot (7 proteins, 4 organisms):
- Bos taurus (Bovine): SLC18A2, Synaptic vesicular amine transporter (Q27963; physiological direction left-to-right; experimental; PMID:8307150)
- Homo sapiens (Human): SLC18A1, Chromaffin granule amine transporter (P54219; physiological direction left-to-right; experimental; PMID:23337945); SLC18A2, Synaptic vesicular amine transporter (Q05940; physiological direction left-to-right; experimental; PMID:37914936)
- Rattus norvegicus (Rat): Slc18a1, Chromaffin granule amine transporter (Q01818; physiological direction left-to-right; experimental; PMID:1505023); Slc18a2, Synaptic vesicular amine transporter (Q01827; physiological direction left-to-right; experimental; PMID:8125935)
- Mus musculus (Mouse): Slc18a2, Synaptic vesicular amine transporter (Q8BRU6; physiological direction left-to-right; by similarity); Slc18a1, Chromaffin granule amine transporter (Q8R090; physiological direction left-to-right; by similarity)

Literature: PMID:6458332, PMID:1505023, PMID:8307150, PMID:1438304, PMID:23337945, PMID:8125935, PMID:6272699

These participants make up RHEA:73739: dopamine(in) + 2 H(+)(out) = dopamine(out) + 2 H(+)(in)
